Reaction class: O1a-O2x:*-P1b:C1y-C1y; P1b-P1b:C1a+*-*+O2x:O1c+O1c+O2b-O1c+O1c+O2x
KEGG reaction class RC03078 (atom-type changes at the reaction centre, the different atoms and the matched atoms)

Substrate-product pairs
  alpha-D-Ribose 1-methylphosphonate 5-phosphate / alpha-D-Ribose 1,2-cyclic phosphate 5-phosphate

Reactions
  alpha-D-Ribose 1-methylphosphonate 5-phosphate + S-Adenosyl-L-methionine + Reduced acceptor <=> alpha-D-Ribose 1,2-cyclic phosphate 5-phosphate + Methane + L-Methionine + 5'-Deoxyadenosine + Acceptor (R10204)

Pathways
  Phosphonate and phosphinate metabolism (rn00440)
  Metabolic pathways (rn01100)

Orthologs
  alpha-D-ribose 1-methylphosphonate 5-phosphate C-P lyase [EC:4.7.1.1] (K06163)
